Piceatannol
KEGG compound C05901
Also called: 3,3',4'5-Tetrahydroxystilbene

Properties:
* Formula: C14H12O4
* Exact mass: 244.0736
* Mol weight: 244.24

Reactions:
* Resveratrol <=> Piceatannol (R04257, EC 1.14.-.-)

Pathways:
* Stilbenoid, diarylheptanoid and gingerol biosynthesis (map00945)

Classification:
* Lipids > PK  Polyketides > PK13 Aromatic polyketides > PK1309 Diphenyl ethers, biphenyls, dibenzyls and stilbenes
* Phytochemical compounds > Shikimate / acetate-malonate pathway derived compounds > Stilbenoids > Stilbenes

Cross-references:
* CAS: 10083-24-6
* PubChem: 8189
* LIPIDMAPS: LMPK13090006
* KNApSAcK: C00002895
* PDB-CCD: PIT[PDBj]
* NIKKAJI: J61.264B
